Organism: Homo sapiens

Regulation collected from pathway and interaction resources:
- LIMK1 (LIM domain kinase 1) inhibits (majority of sources) or activates [this gene product] [ACSN, Adhesome, BioGRID, CA1, Cui2007, HINT, HPRD, HPRD-phos, IntAct, KEGG, KEGG-MEDICUS, NCI-PID, PhosphoPoint, PhosphoSite, REACH, Reactome, SIGNOR, SPIKE, Sparser, Wang, iPTMnet, phosphoELM; PMID 10461188, 10559936, 10613909, 11340065, 11413130, 11950587, 15866889, 17522712, 22154077, 10436159, 10592173, 12361576, 12963706, 15220930, 16278681, 17853892, 19424295, 20133759, 9655398, 23093407, 17500066, 23082153, 27153537, 11418599, 11925442, 18491316, 18578522, 18669648, 18702456, 19413330, 19651622, 20058876, 20068231, 16456544, 11784854, 18079118, 25784483, 25814227, 29605806, 31652302, 8079118, 16713569]
- LIMK2 (LIM domain kinase 2) activates (majority of sources) or inhibits [this gene product] [ACSN, HPRD, HPRD-phos, PhosphoPoint, PhosphoSite, REACH, Reactome, SIGNOR, SPIKE, Sparser, Wang, iPTMnet, phosphoELM; PMID 10461188, 10559936, 10613909, 11340065, 11413130, 11950587, 15866889, 17522712, 22154077, 11418599, 11925442, 18491316, 18578522, 18669648, 18702456, 19413330, 19651622, 20058876, 20068231, 9655398, 11171090, 24509905, 25784483, 30716360, 8079118]
- ACTB (Actin, cytoplasmic 1) inhibits [this gene product] [Adhesome, HINT, HPRD, HuRI, InnateDB, IntAct, KEGG, SPIKE, Wang; PMID 10592173, 10980704, 15364581, 16189514, 19704022, 25416956, 8913641, 33961781, 35271311, 29892012, 31515488, 32296183, 16713569]
- NRK (Nik-related protein kinase) acts on [this gene product] [HPRD, HPRD-phos, PhosphoPoint, PhosphoSite, iPTMnet, phosphoELM; PMID 11340065, 11418599, 11925442, 18491316, 18578522, 18669648, 18702456, 19413330, 19651622, 20058876, 20068231, 9655398, 12837278]
- TESK1 (Dual specificity testis-specific protein kinase 1) inhibits (majority of sources) or activates [this gene product] [Adhesome, HINT, HPRD, HPRD-phos, PhosphoPoint, PhosphoSite, SIGNOR, Wang, iPTMnet, phosphoELM; PMID 11294912, 11340065, 11418599, 9655398, 11925442, 18491316, 18578522, 18669648, 18702456, 19413330, 19651622, 20058876, 20068231]
- TESK2 (Dual specificity testis-specific protein kinase 2) inhibits (majority of sources) or activates [this gene product] [HPRD, HPRD-phos, PhosphoPoint, PhosphoSite, REACH, SIGNOR, Sparser, Wang, iPTMnet, phosphoELM; PMID 11340065, 11418599, 11925442, 18491316, 18578522, 18669648, 18702456, 19413330, 19651622, 20058876, 20068231, 9655398, 25784483]
- SSH1 (Protein phosphatase Slingshot homolog 1) activates [this gene product] [Adhesome, DEPOD, HINT, HPRD, HPRD-phos, KEGG, NCI-PID, SIGNOR, SPIKE, Wang; PMID 10592173, 11832213, 12684437, 21525957, 14531860, 25100728, 16230460, 16713569]
- PPP2CA (Serine/threonine-protein phosphatase 2A catalytic subunit alpha isoform) inhibits [this gene product] [Adhesome, Wang; PMID 11093160, 20133759, 8864841]
- SSH2 (Protein phosphatase Slingshot homolog 2) activates (majority of sources) or inhibits [this gene product] [DEPOD, HPRD, SIGNOR, SPIKE, Wang; PMID 11832213, 14531860, 16713569]
- SSH3 (Protein phosphatase Slingshot homolog 3) activates (majority of sources) or inhibits [this gene product] [DEPOD, HPRD, SIGNOR, SPIKE, Wang; PMID 14531860, 11832213, 16713569]
- AURKA (Aurora kinase A) inhibits [this gene product] [SIGNOR; PMID 27003257]
- ILK (Scaffold protein ILK) inhibits [this gene product] [SIGNOR, iPTMnet; PMID 18252715]
- PDXP (Chronophin) inhibits [this gene product] [DEPOD, SIGNOR; PMID 15580268]
- PPP1CC (Serine/threonine-protein phosphatase PP1-gamma catalytic subunit) activates [this gene product] [CA1, Cui2007, Wang; PMID 11093160]
- PPP2R5C (Serine/threonine-protein phosphatase 2A 56 kDa regulatory subunit gamma isoform) activates [this gene product] [CA1, Cui2007, Wang; PMID 11093160]
- PRKCA (Protein kinase C alpha type) inhibits [this gene product] [HPRD, PhosphoSite, SIGNOR, iPTMnet; PMID 22855535]
- PRKD1 (Serine/threonine-protein kinase D1) inhibits [this gene product] [HPRD, PhosphoSite, SIGNOR, iPTMnet, phosphoELM; PMID 19329994]
- PTEN (Phosphatidylinositol 3,4,5-trisphosphate 3-phosphatase and dual-specificity protein phosphatase PTEN) activates [this gene product] [SIGNOR; PMID 22317922]
- ROBO2 (Roundabout homolog 2) activates [this gene product] [SIGNOR; PMID 16226035]
- ROBO3 (Roundabout homolog 3) activates [this gene product] [SIGNOR; PMID 16226035]
- SRC (Proto-oncogene tyrosine-protein kinase Src) inhibits [this gene product] [Adhesome, HPRD, PhosphoSite, SIGNOR, iPTMnet, phosphoELM; PMID 19802004]
- YWHAH (14-3-3 protein eta) inhibits [this gene product] [CA1, Cui2007, Wang; PMID 12361576]
- Signalling regulators without a cited paper, each activates [this gene product]: CXCR4, EGF, MEMO1 [Wang]
- AR (Androgen receptor) regulates transcription of [this gene product] [HTRIdb; PMID 20610535]
- FOXP3 (Forkhead box protein P3) regulates transcription of [this gene product] [HTRIdb; PMID 20554955]
- NR1I2 (Nuclear receptor subfamily 1 group I member 2) induces transcription of [this gene product] [HTRI, HTRIdb, DoRothEA confidence D; PMID 19129222]
- Dephosphorylation at Ser3 by SSH1 [DEPOD, HPRD; PMID 11832213, 14531860, 12684437]; SSH2 [DEPOD; PMID 11832213, 14531860]; SSH3 [DEPOD; PMID 14531860]
- Phosphorylation at Ser3 by LIMK1 [HPRD, KEA, NCI-PID, PhosphoSite, REACH, Reactome, SIGNOR, Sparser, phosphoELM; PMID 11340065, 11418599, 11925442, 18491316, 18578522, 18669648, 18702456, 19413330, 19651622, 20058876, 20068231, 9655398, 11784854, 18079118, 25784483, 25814227, 27153537, 29605806, 31652302]; LIMK2 [HPRD, KEA, PhosphoSite, REACH, Reactome, SIGNOR, Sparser, phosphoELM; PMID 11340065, 11418599, 11925442, 18491316, 18578522, 18669648, 18702456, 19413330, 19651622, 20058876, 20068231, 9655398, 11171090, 24509905, 25784483, 30716360]; TESK1 [HPRD, KEA, PhosphoSite, SIGNOR, phosphoELM; PMID 11340065, 11418599, 11925442, 18491316, 18578522, 18669648, 18702456, 19413330, 19651622, 20058876, 20068231, 9655398, 11294912]; TESK2 [HPRD, KEA, PhosphoSite, REACH, SIGNOR, Sparser, phosphoELM; PMID 11340065, 11418599, 11925442, 18491316, 18578522, 18669648, 18702456, 19413330, 19651622, 20058876, 20068231, 9655398, 25784483]; NRK [HPRD, KEA, PhosphoSite, phosphoELM; PMID 11340065, 11418599, 11925442, 18491316, 18578522, 18669648, 18702456, 19413330, 19651622, 20058876, 20068231, 9655398, 12837278]; SSH1 [NCI-PID, SIGNOR; PMID 14531860, 16230460]; SSH2 [SIGNOR; PMID 14531860]; SSH3 [SIGNOR; PMID 14531860]; ILK [SIGNOR; PMID 18252715]; PDXP [SIGNOR; PMID 15580268]; PRKD1 [HPRD, PhosphoSite, phosphoELM]; ROCK2 [PhosphoSite]
- Phosphorylation at Ser23 by PRKCA [HPRD, PhosphoSite, SIGNOR; PMID 22855535]
- Phosphorylation at Ser24 by PRKCA [HPRD, PhosphoSite, SIGNOR; PMID 22855535]
- Phosphorylation at Tyr68 by SRC [HPRD, PhosphoSite, SIGNOR, phosphoELM; PMID 19802004]
- Binding partners, no direction known: ACTA2 [HINT, HPRD, SPIKE; PMID 11707283, 35271311, 16713569]; ACTG1 [HINT, HPRD, HuRI, InnateDB, IntAct, SPIKE, Wang; PMID 35271311, 16189514, 25416956, 32296183, 16713569]; ATP1A1 [HPRD, SPIKE; PMID 11139403, 16713569]; ATXN1 [HPRD, IntAct, Lit-BM-17, SPIKE; PMID 16713569, 32814053]; EGFR [HINT, IntAct, Lit-BM-17; PMID 20029029, 24658140, 31980649]; FLNA [BioGRID, HINT; PMID 25451933, 26496610]; HSPH1 [HPRD, Lit-BM-17, SPIKE; PMID 14733918, 16713569]; MYCBP [HPRD, SPIKE; PMID 16169070, 16713569]; PLD1 [Adhesome, SPIKE; PMID 17853892]; TPI1 [HPRD, SPIKE; PMID 12359716, 16713569]; YWHAG [DOMINO, HPRD, SPIKE; PMID 15598710]; YWHAZ [DOMINO, HINT, HPRD, IntAct, SPIKE; PMID 12361576, 15161933, 12323073, 17145710]

Intercellular roles and location: ecm, extracellular, intracellular, intracellular intercellular related
SIGNOR pathways: Axon guidance
NetPath pathways: Brain-derived neurotrophic factor (BDNF); Epidermal growth factor receptor (EGFR); Tumor necrosis factor (TNF) alpha

Target: CFL1
Identifier: P23528
Protein name: Cofilin-1